brusatol
Mus musculus, Comparative Toxicogenomics Database, MeSH C020237

Interactions in context:
- brusatol promotes the reaction [T-2 Toxin results in increased activity of CASP3 protein] (PMID 29432840)
- brusatol promotes the reaction [T-2 Toxin results in increased activity of CASP9 protein] (PMID 29432840)

Effects on cell and tissue processes:
- brusatol promotes the reaction [T-2 Toxin results in decreased cell growth], in Brain, Cell Line, Tumor (PMID 29432840)
